Oxygen
Nannospalax galili, Comparative Toxicogenomics Database, MeSH D010100

Oxygen deficiency results in increased expression of mRNA:
- MSRA, MSRB3 (PMID 22230185)

Oxygen results in increased expression of mRNA:
- MSRA, MSRB3 (PMID 22230185)

Effects on cell and tissue processes:
- Oxygen deficiency results in increased peptidyl-methionine oxidation, in Brain (PMID 22230185)
- Oxygen deficiency results in increased peptidyl-methionine oxidation, in Liver (PMID 22230185)
- Oxygen results in increased peptidyl-methionine oxidation, in Brain (PMID 22230185)
